# sspL

Organism: Bacillus subtilis 168
Source: DBTBS 4.1

Genes
Genes Synonyms Direction Genome position Function COG ID
sspL
+ 2310859..2310987

 

Operon evidence: downstream gene is transcribed in the opposite direction
Reference: Cabrera-Hernandez A, et al. (1999)

Promoters

Binding factor Regulation Location Absolute position Binding seq.(cis-element) Experimental evidence
SigG Promoter -39:+9 2310807..2310854 AAAAGAATTAAATCTTGATCATTGGTTCATCCTAATGGCGAGGTGAAC Cabrera-Hernandez A, et al. (1999): PE RG DB OV

Terminator

No Data
